Aztreonam lysine (USAN)
KEGG drug D06558
Also called: Cayston (TN)

Properties:
* Formula: C13H17N5O8S2. C6H14N2O2
* Exact mass: 581.1574
* Mol weight: 581.63

Efficacy:
* Antibacterial, Cell wall biosynthesis inhibitor

Targets:
* penicillin binding protein

Pathways of the targets:
* Peptidoglycan biosynthesis (ko00550)

Class:
* Antibacterial
* DG01710  beta-Lactam antibiotic
* DG01454  Monobactam
* DG01804  Oxyimino beta-lactam

Classification:
* Anatomical Therapeutic Chemical (ATC) classification > J ANTIINFECTIVES FOR SYSTEMIC USE > J01 ANTIBACTERIALS FOR SYSTEMIC USE > J01D OTHER BETA-LACTAM ANTIBACTERIALS > J01DF Monobactams > J01DF01 Aztreonam
* Drug groups > Antibacterial > DG01710  beta-Lactam antibiotic > DG01454  Monobactam > DG00589  Aztreonam
* Drug groups > Antibacterial > DG01804  Oxyimino beta-lactam > DG00589  Aztreonam
* Antimicrobials > Antibacterials > Cell wall biosynthesis inhibitor, beta-lactam > Monobactam
* New drug approvals in Europe [br08329.html] > European public assessment reports (EPAR) authorised medicine

Comment:
* ATC code: J01DF01
* Chemical structure group: DG00589
* Product (DG00589): D00240<JP/US>

Cross-references:
* CAS: 827611-49-4
* PubChem: 47208214
* LigandBox: D06558
